ALOXE3 (Homo sapiens): relations recorded in Comparative Toxicogenomics Database

ALOXE3 is affected by 17beta-estradiol [PMID 31614463]; 2,3,7,8-tetrachlorodibenzodioxine [PMID 23152189, 33387578]; 4,4'-sulfonyldiphenol [PMID 31601247]; Aflatoxin B2 alpha [PMID 30157460]; Arsenic [PMID 32525701]; BKM120 [PMID 36139627]; Lactic Acid [PMID 30851411]; Licochalcone B [PMID 33647349]; N(alpha)-methyl-L-tryptophan [PMID 31054353]; S-(1,2-dichlorovinyl)-L-cysteine [PMID 35811015]; aflatoxin B1 [PMID 27153756, 30157460]; aristolochic acid A [PMID 33212167]; benzo[a]pyrene [PMID 27901495, 32234424]; benzo[e]pyrene [PMID 30157460]; cadmium dichloride [PMID 21457566]; cannabidiol [PMID 33244087]; cisplatin [PMID 27392435]; cyclosporin A [PMID 20106945]; diazinon [PMID 22964155]; hydroquinone [PMID 31256213]; ibuprofen [PMID 17070997]; lipopolysaccharide [PMID 35811015]; methapyrilene [PMID 30157460]; methylisothiazolinone [PMID 31629900]; paracetamol [PMID 29067470, 33387578].
ALOXE3 is affected by silicon dioxide [PMID 25895662]; sotorasib [PMID 36139627]; trametinib [PMID 36139627].